Organisms with evidence: Nicotiana tabacum, Cistus creticus
Source: MetaCyc

Reaction steps:
1. geranylgeranyl diphosphate + H2O => (13E)-8α-hydroxylabd-13-en-15-yl diphosphate (EC 4.2.1.133)
   enzyme: copal-8-ol diphosphate synthase, gene not recorded
   enzyme: copal-8-ol diphosphate synthase [Nicotiana tabacum], encoded by CPS2 (G3CCC0); activated by Mg2+
   enzyme: copal-8-ol diphosphate synthase [Cistus creticus], encoded by CLS
2. (13E)-8α-hydroxylabd-13-en-15-yl diphosphate => cis-abienol + diphosphate (EC 4.2.3.140)
   enzyme: cis-abienol synthase [Nicotiana tabacum], encoded by ABS (G3CCC1); activated by Mg2+

Genes (3): CPS2, CLS, ABS

Pathway name: cis-abienol biosynthesis

Identifier: PWY18C3-13
Pathway class: Diterpenoid Biosynthesis
Part of: superpathway of glandular trichomes produced diterpenoids (tobacco)
Linked pathways: (13E)-8α-hydroxylabd-13-en-15-yl diphosphate -> labdenediol and sclareol biosynthesis; geranylgeranyl diphosphate -> geranylgeranyl diphosphate biosynthesis
Expected taxonomic range: Viridiplantae
Expected taxonomic range: Viridiplantae
